Class: nuclear hormone receptor

Ligands:
- Endogenous: progesterone (agonist, selective; pEC50 8.8; human; PMID 9667968)
- Approved drug: budesonide (agonist, non-selective; pEC50 7.6; human; PMID 28937774)
- Approved drug: budesonide (agonist, non-selective; pEC50 7.2; human; PMID 28937774)
- Approved drug: dydrogesterone (agonist; pKi 6.9; human; Binding to PRs on MCF-7 cells; PMID 14670641, 21376746)
- Approved drug: fluticasone propionate (agonist, non-selective; pEC50 7.7; human; PMID 28937774)
- Approved drug: levonorgestrel (agonist, selective; human; PMID 14670641, 6645495)
- Approved drug: medroxyprogesterone (agonist, selective; pKi 9.5; human; Affinity at human PR-A; PMID 9464360)
- Approved drug: mifepristone (agonist, mixed; pKi 9.0; human; PMID 12781197)
- Approved drug: norethisterone (agonist; pEC50 8.7; human; PMID 9464361)
- Approved drug: progesterone (agonist; pKi 8.5; human; Affinity at human PR-A; PMID 9464360)
- Approved drug: ulipristal acetate (agonist, partial agonist; pEC50 7.0; human; PMID 18243712)
- Approved drug: mifepristone (antagonist, mixed, selective; pKi 9.0; human; PMID 12781197)
- Approved drug: ulipristal acetate (antagonist, selective; pIC50 9.7; human; PMID 18243712)
- AZD9567 (agonist; pIC50 5.3; human; PMID 29424542)
- ORG2058 (agonist, selective; human)
- [3H]ORG2058 (agonist, selective; human)
- promegestone (agonist; human; PMID 14670641)
- tanaproget (agonist, selective; pIC50 9.3; human; PMID 18318463)
- APR19 (antagonist, selective; pIC50 6.2; human; PMID 23579486)
- PF-03882845 (antagonist; pIC50 6.4; human; PMID 24738581)
- WAY-255348 (antagonist; pIC50 7.9-8.4; human; PMID 18318463, 21854761)
- ZK112993 (antagonist, selective; human)
- asoprisnil (antagonist, selective; pIC50 9.0; human; PMID 21854761)
- onapristone (antagonist, selective; pKi 7.7; human; PMID 8627601)

Rank order of potency: progesterone (Human)

Target: Progesterone receptor
Family: 3C. 3-Ketosteroid receptors
Genes: human PGR; mouse Pgr; rat Pgr